Lysophospholipase 2 (PLB2, YMR006C, UniProt Q03674); also called Phospholipase B 2

Organism: Saccharomyces cerevisiae S288C
EC: 3.1.1.5
Location: Secreted, cell wall. Membrane; Lipid-anchor, GPI-anchor.
General function: Involved in metabolic process
Specific function: Sequentially removes both fatty acyl groups from diacylglycerophospholipids and therefore has both phospholipase A and lysophospholipase activities. Substrate preference is phosphatidylserine > phosphatidylinositol > phosphatidylcholine > phosphatidylethanolamine

Reactions:
hydron + Glycerophosphocholine + fatty acid <=> 1-O-acylglycerophosphocholine + water

Pathways:
Glycerophospholipid metabolism (PW002493); Glycerophospholipid metabolism (ec00564)

Metabolites:
Glycerophosphocholine; sn-Glycero-3-phosphocholine; hydron; water

Gene Ontology:
Function: hydrolase activity; hydrolase activity, acting on ester bonds; lipase activity; phospholipase activity; catalytic activity
Process: organophosphate metabolic process; phospholipid metabolic process; phospholipid catabolic process; metabolic process

References:
PMID 10231538, PMID 9169872, PMID 17322287, PMID 10497163, PMID 14562106, PMID 15781460